Kinetic measurements of one enzymatic reaction (part 2 of 6)
Escherichia coli: 6-phosphofructokinase (EC 2.7.1.11). Source: Kinetic and structural characterization of phosphofructokinase from Lactobacillus bulgaricus (PMID 16285731).
  ATP + D-Fructose 6-phosphate => D-Fructose 1,6-bisphosphate + ADP; inhibited by Phosphoenolpyruvate; rate law Allosteric inhibition; recombinant; pH 8, 25 °C; concentration(D-Fructose 6-phosphate) 0.005 M, Km(D-Fructose 6-phosphate) 0.0003 ± 1e-05 M, Ki(ADP) 4.8e-05 ± 2e-06 M, concentration(ATP) 0.015 M, Ki(Phosphoenolpyruvate) 0.0003 ± 1e-05 M
Escherichia coli: 6-phosphofructokinase (EC 2.7.1.11). Source: Phosphofructo-1-kinase: role of charge neutralization in the active site (PMID 7575542).
  ATP + D-Fructose 6-phosphate => D-Fructose 1,6-bisphosphate + ADP; rate law Hill Cooperativity; recombinant; pH 8.5, 30 °C; concentration(ATP) 0.001 M, S_half(D-Fructose 6-phosphate) 0.00016 M, concentration(D-Fructose 6-phosphate) 0 to 0.001 M, kcat 167 s^-1
  D-Fructose 6-phosphate + ATP => D-Fructose 1,6-bisphosphate + ADP; rate law Michaelis-Menten; recombinant; pH 8.5, 30 °C; concentration(ATP) 0 to 0.001 M, kcat 167 s^-1, Km(ATP) 0.0002 M, concentration(D-Fructose 6-phosphate) 0.001 M
  ATP + D-Fructose 6-phosphate => D-Fructose 1,6-bisphosphate + ADP; S_half(D-Fructose 6-phosphate) 0.0002 M, concentration(ATP) 0.001 M, concentration(D-Fructose 6-phosphate) 0 to 0.001 M, kcat 0.00076 s^-1
  D-Fructose 6-phosphate + ATP => ADP + D-Fructose 1,6-bisphosphate; kcat 0.00076 s^-1, concentration(D-Fructose 6-phosphate) 0.001 M, concentration(ATP) 0 to 0.001 M, Km(ATP) 0.0002 M
  ATP + D-Fructose 6-phosphate => ADP + D-Fructose 1,6-bisphosphate; concentration(D-Fructose 6-phosphate) 0 to 0.5 M, kcat 3.7 s^-1, S_half(D-Fructose 6-phosphate) 0.254 M, concentration(ATP) 0.001 M
  D-Fructose 6-phosphate + ATP => D-Fructose 1,6-bisphosphate + ADP; concentration(ATP) 0 to 0.001 M, concentration(D-Fructose 6-phosphate) 0.5 M, Km(ATP) 7e-05 M
  D-Fructose 6-phosphate + ATP => ADP + D-Fructose 1,6-bisphosphate; kcat 0.08 s^-1, concentration(ATP) 0.001 M, S_half(D-Fructose 6-phosphate) 0.00014 M, concentration(D-Fructose 6-phosphate) 0 to 0.001 M
Escherichia coli: 6-phosphofructokinase (EC 2.7.1.11), pfkB (P06999). Source: A ribokinase family conserved monovalent cation binding site enhances the MgATP-induced inhibition in E. coli phosphofructokinase-2 (PMID 23823238).
  D-Fructose 6-phosphate + ATP => D-Fructose 1,6-bisphosphate + ADP; cofactor Mg2+; rate law Uncompetitive substrate inhibition; pH 8.2, 25 °C; concentration(Mg2+) 0.005 M, concentration(ATP) 0 to 0.006 M, concentration(D-Fructose 6-phosphate) 0.0002 M, kcat 61 ± 8 s^-1, Km(ATP) 8e-06 ± 3e-06 M, Ki(ATP) 0.001026 ± 0.0001 M
  D-Fructose 6-phosphate + ATP => ADP + D-Fructose 1,6-bisphosphate; cofactor Mg2+, K+; rate law Uncompetitive substrate inhibition; pH 8.2, 25 °C; Ki(ATP) 0.000129 ± 5.5e-05 M, concentration(Mg2+) 0.005 M, concentration(ATP) 0 to 0.006 M, concentration(K+) 0.05 M, Km(ATP) 1.4e-05 ± 4e-06 M, concentration(D-Fructose 6-phosphate) 0.0002 M, kcat 60 ± 9 s^-1
  ATP + D-Fructose 6-phosphate => ADP + D-Fructose 1,6-bisphosphate; cofactor Mg2+, K+; pH 8.2, 25 °C; Kd(D-Fructose 6-phosphate) 8e-06 to 1e-05 M, concentration(K+) 0.05 M, Km(D-Fructose 6-phosphate) 1e-05 M
  D-Fructose 6-phosphate + ATP => D-Fructose 1,6-bisphosphate + ADP; cofactor Mg2+; pH 8.2, 25 °C; Kd(D-Fructose 6-phosphate) 6e-06 to 8e-06 M, Km(D-Fructose 6-phosphate) 6e-06 to 1e-05 M
Escherichia coli: 6-phosphofructokinase (EC 2.7.1.11), pfkB (P06999). Source: Further kinetic characterization of the non-allosteric phosphofructokinase from Escherichia coli K-12 (PMID 6448638).
  D-Fructose 6-phosphate + ATP => D-Fructose 1,6-bisphosphate + ADP; cofactor Mg2+; pH 8.4, 25 °C; concentration(Mg2+) 0.02 M, concentration(D-Fructose 6-phosphate) 0.0003 M, Km(D-Fructose 6-phosphate) 0.00042 M, concentration(ATP) 0.002 M, concentration(unknown compound) 0.001 mg/ml
  D-Fructose 6-phosphate + ATP => D-Fructose 1,6-bisphosphate + ADP; cofactor Mg2+; pH 8.4, 25 °C; concentration(ATP) 0.0002 M, Km(D-Fructose 6-phosphate) 4.3e-05 M, concentration(D-Fructose 6-phosphate) 0.0003 M, concentration(unknown compound) 0.001 mg/ml, concentration(Mg2+) 0.002 M
  D-Fructose 6-phosphate + ATP => ADP + D-Fructose 1,6-bisphosphate; cofactor Mn2+; pH 8.4, 25 °C; concentration(unknown compound) 0.001 mg/ml, concentration(Mn2+) 0.004 M, concentration(D-Fructose 6-phosphate) 0.001 M, Km(ATP) 0.0001 M
  D-Fructose 6-phosphate + ATP => ADP + D-Fructose 1,6-bisphosphate; cofactor Mn2+; pH 8.4, 25 °C; concentration(ATP) 4.3e-05 M, Km(D-Fructose 6-phosphate) 1.8e-05 M, concentration(Mn2+) 5.7e-05 M, concentration(unknown compound) 0.001 mg/ml
  D-Fructose 6-phosphate + ATP => ADP + D-Fructose 1,6-bisphosphate; cofactor Mn2+; pH 8.4, 25 °C; concentration(unknown compound) 0.001 mg/ml, concentration(ATP) 4.9e-05 M, Km(D-Fructose 6-phosphate) 2.4e-05 M, concentration(Mn2+) 0.00045 M
  ATP + D-Fructose 6-phosphate => ADP + D-Fructose 1,6-bisphosphate; cofactor Mn2+; pH 8.4, 25 °C; concentration(ATP) 4.9e-05 M, concentration(unknown compound) 0.001 mg/ml, concentration(Mn2+) 0.00395 M, Km(D-Fructose 6-phosphate) 1.8e-05 M
  ATP + D-Fructose 6-phosphate => ADP + D-Fructose 1,6-bisphosphate; cofactor Mn2+; pH 8.4, 25 °C; concentration(unknown compound) 0.001 mg/ml, Km(D-Fructose 6-phosphate) 1.9e-05 M, concentration(Mn2+) 3.2e-05 M, concentration(ATP) 6.8e-05 M
  ATP + D-Fructose 6-phosphate => ADP + D-Fructose 1,6-bisphosphate; cofactor Mn2+; pH 8.4, 25 °C; concentration(Mn2+) 0.0004 M, concentration(ATP) 9.8e-05 M, concentration(unknown compound) 0.001 mg/ml, Km(D-Fructose 6-phosphate) 2.2e-05 M
  ATP + D-Fructose 6-phosphate => D-Fructose 1,6-bisphosphate + ADP; cofactor Mn2+; pH 8.4, 25 °C; concentration(Mn2+) 0.0039 M, concentration(unknown compound) 0.001 mg/ml, concentration(ATP) 9.9e-05 M, Km(D-Fructose 6-phosphate) 1.9e-05 M
  D-Fructose 6-phosphate + ATP => D-Fructose 1,6-bisphosphate + ADP; cofactor Mn2+; pH 8.4, 25 °C; concentration(ATP) 8.8e-05 M, concentration(Mn2+) 2e-06 M, Km(D-Fructose 6-phosphate) 9e-05 M, concentration(unknown compound) 0.001 mg/ml
  ATP + D-Fructose 6-phosphate => D-Fructose 1,6-bisphosphate + ADP; cofactor Mn2+; pH 8.4, 25 °C; concentration(ATP) 0.00043 M, concentration(unknown compound) 0.001 mg/ml, Km(D-Fructose 6-phosphate) 6.1e-05 M, concentration(Mn2+) 7e-05 M
  ATP + D-Fructose 6-phosphate => D-Fructose 1,6-bisphosphate + ADP; cofactor Mn2+; pH 8.4, 25 °C; concentration(ATP) 0.000498 M, concentration(Mn2+) 0.0035 M, concentration(unknown compound) 0.001 mg/ml, Km(D-Fructose 6-phosphate) 2.9e-05 M
  ATP + D-Fructose 6-phosphate => D-Fructose 1,6-bisphosphate + ADP; cofactor Mn2+; pH 8.4, 25 °C; concentration(ATP) 6.9e-05 M, Km(D-Fructose 6-phosphate) 0.00011 M, concentration(unknown compound) 0.001 mg/ml, concentration(Mn2+) 1e-06 M
  D-Fructose 6-phosphate + ATP => ADP + D-Fructose 1,6-bisphosphate; cofactor Mn2+; pH 8.4, 25 °C; concentration(ATP) 0.00049 M, concentration(Mn2+) 9e-06 M, Km(D-Fructose 6-phosphate) 0.00012 M, concentration(unknown compound) 0.001 mg/ml
  ATP + D-Fructose 6-phosphate => ADP + D-Fructose 1,6-bisphosphate; cofactor Mn2+; pH 8.4, 25 °C; concentration(unknown compound) 0.001 mg/ml, concentration(Mn2+) 0.003 M, Km(D-Fructose 6-phosphate) 2.6e-05 M, concentration(ATP) 0.000997 M
Escherichia coli: 6-phosphofructokinase (EC 2.7.1.11), pfkA (P0A796). Source: Dynamic simulation of an in vitro multi-enzyme system (PMID 17239859).
  D-Fructose 6-phosphate + ATP => ADP + D-Fructose 1,6-bisphosphate; rate law Sequential Bi Bi with Hill Cooperativity for one substrate; recombinant; pH 7.2, 37 °C; Vmax 0.002417 katal g^-1, Km(D-Fructose 6-phosphate) 0.00046 M, Km(ATP) 4e-05 M, Hill coefficient(D-Fructose 6-phosphate) 1.9
Escherichia coli: 6-phosphofructokinase (EC 2.7.1.11), pfkA (P0A796). Source: Role of the C-terminal region in the allosteric properties of Escherichia coli phosphofructokinase-1 (PMID 2140983).
  D-Fructose 6-phosphate + ATP => D-Fructose 1,6-bisphosphate + ADP; rate law Hill Cooperativity; pH 8.2, 27 °C; S_half(D-Fructose 6-phosphate) 0.0005 M, Hill coefficient(D-Fructose 6-phosphate) 3.8 ± 0.2, concentration(ATP) 0 to 0.001 M, Vmax 0.002 to 0.0025 katal g^-1, Km(ATP) 6e-05 M, concentration(D-Fructose 6-phosphate) 0 to 0.004 M
Escherichia coli: 6-phosphofructokinase (EC 2.7.1.11), pfkA (P0A796). Source: Two Escherichia coli fructose-6-phosphate kinases. Preparative purification, oligomeric structure and immunological studies (PMID 70226).
  D-Fructose 6-phosphate + ATP => D-Fructose 1,6-bisphosphate + ADP; Kd(ATP) 6e-06 M
  D-Fructose 6-phosphate + ATP => D-Fructose 1,6-bisphosphate + ADP; activated by GDP; Kd(GDP) 0.000114 M, concentration(Enzyme) 0.62 mg/ml, Kd(GDP) 3e-06 M
Escherichia coli: 6-phosphofructokinase (EC 2.7.1.11), pfkA (P0A796). Source: The cooperativity and allosteric inhibition of Escherichia coli phosphofructokinase depend on the interaction between threonine-125 and ATP (PMID 8202475).
  D-Fructose 6-phosphate + ATP => D-Fructose 1,6-bisphosphate + ADP; rate law Hill Cooperativity; recombinant; pH 8.2; Km(ATP) 5.7e-05 M, kcat 120 s^-1, Hill coefficient(D-Fructose 6-phosphate) 3.9, concentration(ATP) 0.001 M, S_half(D-Fructose 6-phosphate) 0.00034 M, concentration(D-Fructose 6-phosphate) 0 to 0.0015 M
  D-Fructose 6-phosphate + ATP => ADP + D-Fructose 1,6-bisphosphate; concentration(ATP) 0.001 M, Hill coefficient(D-Fructose 6-phosphate) 0.9, Km(ATP) 1.7e-05 M, concentration(D-Fructose 6-phosphate) 0 to 0.0015 M, kcat 45 s^-1, S_half(D-Fructose 6-phosphate) 0.00014 M
  D-Fructose 6-phosphate + ATP => D-Fructose 1,6-bisphosphate + ADP; activated by GDP; kcat 30 s^-1, Km(D-Fructose 6-phosphate) 0.00017 M, Hill coefficient(D-Fructose 6-phosphate) 0.9, concentration(D-Fructose 6-phosphate) 0 to 0.0015 M, Km(ATP) 2.1e-05 M, concentration(GDP) 0.002 M, concentration(ATP) 0.001 M
  D-Fructose 6-phosphate + ATP => ADP + D-Fructose 1,6-bisphosphate; activated by GDP; rate law Hill Cooperativity; recombinant; pH 8.2; concentration(D-Fructose 6-phosphate) 0 to 0.0015 M, Km(D-Fructose 6-phosphate) 4.1e-05 M, concentration(GDP) 0.002 M, concentration(ATP) 0.001 M, Km(ATP) 6e-05 M, kcat 140 s^-1, Hill coefficient(D-Fructose 6-phosphate) 1
Fasciola hepatica: 6-phosphofructokinase (EC 2.7.1.11). Source: Phosphofructokinase in the liver fluke Fasciola hepatica. Purification and kinetic changes by phosphorylation (PMID 2936741).
  ATP + D-Fructose 6-phosphate => D-Fructose 1,6-bisphosphate + ADP; pH 8; concentration(ATP) 0.0015 M, concentration(D-Fructose 6-phosphate) 0 to 0.04 M, Km(D-Fructose 6-phosphate) 0.015 M
  D-Fructose 6-phosphate + ATP => ADP + D-Fructose 1,6-bisphosphate; activated by AMP; rate law Activation; pH 8; concentration(D-Fructose 6-phosphate) 0 to 0.04 M, Km(D-Fructose 6-phosphate) 0.007 M, concentration(ATP) 0.0015 M, concentration(AMP) 0.001 M
  D-Fructose 6-phosphate + ATP => D-Fructose 1,6-bisphosphate + ADP; activated by AMP; rate law Activation; pH 8; concentration(AMP) 0.001 M, Km(D-Fructose 6-phosphate) 0.0018 M, concentration(D-Fructose 6-phosphate) 0 to 0.04 M, concentration(ATP) 0.0015 M
  ATP + D-Fructose 6-phosphate => ADP + D-Fructose 1,6-bisphosphate; rate law Substrate inhibition; pH 8; Ki(ATP) 0.0005 M, concentration(D-Fructose 6-phosphate) 0.01 M, concentration(ATP) 0 to 0.0015 M
  ATP + D-Fructose 6-phosphate => D-Fructose 1,6-bisphosphate + ADP; rate law Substrate inhibition; pH 8; concentration(D-Fructose 6-phosphate) 0.01 M, concentration(ATP) 0 to 0.002 M, Ki(ATP) 0.0014 M
Gallus gallus: 6-phosphofructokinase (EC 2.7.1.11), pfk (Q90YA3). Source: Role of fructose 2,6-bisphosphate in the regulation of glycolysis and gluconeogenesis in chicken liver (PMID 6312891).
  D-Fructose 6-phosphate + ATP => ADP + D-Fructose 1,6-bisphosphate; tissue hepatocyte; activated by D-Fructose 2,6-bisphosphate; pH 7.1, 30 °C; concentration(D-Fructose 1,6-bisphosphate) 0.0001 M, specific enz. activity 8.667e-05 katal g^-1, Activation constant(D-Fructose 2,6-bisphosphate) 1.3e-07 M, concentration(D-Fructose 2,6-bisphosphate) 0 to 5e-06 M, concentration(ATP) 0.003 M
Geobacillus stearothermophilus: 6-phosphofructokinase (EC 2.7.1.11).
  D-Fructose 6-phosphate + ATP => D-Fructose 1,6-bisphosphate + ADP; rate law Michaelis-Menten; pH 7.5, 25 °C; kcat 41.7 s^-1, Km(D-Fructose 6-phosphate) 3.3e-05 ± 1e-06 M, Vmax 0.001167 ± 1.667e-05 mol s^-1 g^-1
Geobacillus stearothermophilus: 6-phosphofructokinase (EC 2.7.1.11), pfkA (P00512). Source: Kinetic characteristics of phosphofructokinase from Bacillus stearothermophilus: MgATP nonallosterically inhibits the enzyme (PMID 8136379).
  ATP + D-Fructose 6-phosphate => ADP + D-Fructose 1,6-bisphosphate; rate law Michaelis-Menten; recombinant; pH 8.2, 30 °C; Km(ATP) 7e-05 ± 1e-05 M, concentration(ATP) 0 to 0.01 M, concentration(D-Fructose 6-phosphate) 0.001 M, kcat 112 ± 7 s^-1
  ATP + D-Fructose 6-phosphate => D-Fructose 1,6-bisphosphate + ADP; rate law Sequential Bi Bi; recombinant; pH 8.2, 30 °C; kcat 112 ± 7 s^-1, Kd(D-Fructose 6-phosphate) 6.8e-05 ± 4.3e-05 M, Km(D-Fructose 6-phosphate) 2e-06 ± 1.8e-05 M, Km(ATP) 4e-05 ± 2.7e-05 M, concentration(D-Fructose 6-phosphate) 1e-05 to 0.0002 M, concentration(ATP) 0.0002 M
  ATP + D-Fructose 6-phosphate => ADP + D-Fructose 1,6-bisphosphate; rate law Competitive inhibition; recombinant; pH 8.2, 30 °C; concentration(D-Fructose 6-phosphate) 1e-05 to 0.0002 M, Ki(ATP) 0.0052 ± 0.0005 M, kcat 112 ± 7 s^-1
  ATP + D-Fructose 6-phosphate => ADP + D-Fructose 1,6-bisphosphate; inhibited by Arabinose 5-phosphate; rate law Uncompetitive inhibition; recombinant; pH 8.2, 30 °C; concentration(D-Fructose 6-phosphate) 0.0002 M, kcat 112 ± 7 s^-1, Ki(Arabinose 5-phosphate) 0.0062 ± 0.0005 M, concentration(ATP) 0.0001 to 0.001 M
  ATP + D-Fructose 6-phosphate => ADP + D-Fructose 1,6-bisphosphate; inhibited by Arabinose 5-phosphate; rate law Competitive inhibition; recombinant; pH 8.2, 30 °C; Ki(Arabinose 5-phosphate) 0.0012 ± 0.0002 M, kcat 112 ± 7 s^-1, concentration(ATP) 0.00087 M, concentration(D-Fructose 6-phosphate) 2e-05 to 0.0002 M
  D-Fructose 6-phosphate + ATP => D-Fructose 1,6-bisphosphate + ADP; inhibited by Adenylyl imidodiphosphate; rate law Noncompetitive inhibition; recombinant; pH 8.2, 30 °C; concentration(D-Fructose 6-phosphate) 2e-05 to 0.0002 M, Ki(Adenylyl imidodiphosphate) 0.00029 ± 9e-05 M, kcat 112 ± 7 s^-1, Ki(Adenylyl imidodiphosphate) 0.0004 ± 0.00012 M, concentration(ATP) 0.00087 M
  D-Fructose 6-phosphate + ATP => ADP + D-Fructose 1,6-bisphosphate; inhibited by Adenylyl imidodiphosphate; rate law Competitive inhibition; recombinant; pH 8.2, 30 °C; Ki(Adenylyl imidodiphosphate) 0.00156 ± 0.00081 M, Ki(Adenylyl imidodiphosphate) 5e-05 ± 2e-05 M, kcat 112 ± 7 s^-1, concentration(D-Fructose 6-phosphate) 0.0002 M, concentration(ATP) 0.0001 to 0.001 M
  ATP + D-Fructose 6-phosphate => ADP + D-Fructose 1,6-bisphosphate; inhibited by beta,gamma-Methylene ATP; rate law Noncompetitive inhibition; recombinant; pH 8.2, 30 °C; concentration(ATP) 0.00087 M, Ki(beta,gamma-Methylene ATP) 0.0109 ± 0.0009 M, kcat 112 ± 7 s^-1, concentration(D-Fructose 6-phosphate) 2e-05 to 0.002 M, Ki(beta,gamma-Methylene ATP) 0.098 ± 0.008
  D-Fructose 6-phosphate + ATP => D-Fructose 1,6-bisphosphate + ADP; inhibited by beta,gamma-Methylene ATP; rate law Competitive inhibition; recombinant; pH 8.2, 30 °C; Ki(beta,gamma-Methylene ATP) 0.00112 ± 4e-05 M, kcat 112 ± 7 s^-1, concentration(ATP) 0.0001 to 0.001 M, concentration(D-Fructose 6-phosphate) 0.0002 M
  ADP + D-Fructose 1,6-bisphosphate => ATP + D-Fructose 6-phosphate; rate law Competitive product inhibition; recombinant; pH 8.2, 30 °C; kcat 3.2 ± 0.2 s^-1, Ki(D-Fructose 6-phosphate) 6e-06 ± 5e-07 M, concentration(ADP) 0.00091 M
  ATP + D-Fructose 6-phosphate => D-Fructose 1,6-bisphosphate + ADP; rate law Uncompetitive product inhibition; recombinant; pH 8.2, 30 °C; Ki(D-Fructose 1,6-bisphosphate) 0.014 ± 0.002 M, concentration(ATP) 0.0001 to 0.001 M, concentration(D-Fructose 6-phosphate) 0.001 M, kcat 112 ± 7 s^-1
  D-Fructose 1,6-bisphosphate + ADP => ATP + D-Fructose 6-phosphate; rate law Noncompetitive product inhibition; recombinant; pH 8.2, 30 °C; concentration(D-Fructose 1,6-bisphosphate) 0.0005 M, kcat 3.2 ± 0.2 s^-1, Ki(D-Fructose 6-phosphate) 5.5e-05 ± 1.1e-05 M, Ki(D-Fructose 6-phosphate) 7e-06 ± 2e-06 M
  ATP + D-Fructose 6-phosphate => ADP + D-Fructose 1,6-bisphosphate; rate law Noncompetitive product inhibition; recombinant; pH 8.2, 30 °C; Ki(ADP) 0.022 ± 0.002 M, concentration(D-Fructose 6-phosphate) 2e-05 to 0.0002 M, concentration(ATP) 0.00087 M, Ki(ADP) 0.0392 ± 0.0005, kcat 112 ± 7 s^-1
  D-Fructose 1,6-bisphosphate + ADP => ATP + D-Fructose 6-phosphate; rate law Competitive product inhibition; recombinant; pH 8.2, 30 °C; Ki(ATP) 1.4e-05 ± 1e-06 M, concentration(D-Fructose 1,6-bisphosphate) 0.0005 M, kcat 3.2 ± 0.2 s^-1
  D-Fructose 6-phosphate + ATP => D-Fructose 1,6-bisphosphate + ADP; rate law Competitive product inhibition; recombinant; pH 8.2, 30 °C; kcat 112 ± 7 s^-1, concentration(D-Fructose 6-phosphate) 0.0002 M, concentration(ATP) 0.0001 to 0.001 M, Ki(ADP) 0.000503 ± 6e-06 M
  ADP + D-Fructose 1,6-bisphosphate => ATP + D-Fructose 6-phosphate; rate law Noncompetitive product inhibition; recombinant; pH 8.2, 30 °C; concentration(ADP) 0.00091 M, Ki(ATP) 5.2e-05 ± 4e-06 M, kcat 3.2 ± 0.2 s^-1, Ki(ATP) 0.000676 ± 4.7e-05 M
  ADP + D-Fructose 1,6-bisphosphate => ATP + D-Fructose 6-phosphate; rate law Sequential Bi Bi; recombinant; pH 8.2, 30 °C; Kd(ADP) 0.00033 ± 4e-05 M, Km(ADP) 0.00011 ± 1e-05 M, concentration(ADP) 5e-05 to 0.0005 M, kcat 3.2 ± 0.2 s^-1, Kd(D-Fructose 1,6-bisphosphate) 0.00019 ± 8e-05 M, Km(D-Fructose 1,6-bisphosphate) 0.00044 ± 5e-05 M, concentration(D-Fructose 1,6-bisphosphate) 0.0002 to 0.002 M
  D-Fructose 6-phosphate + ATP => D-Fructose 1,6-bisphosphate + ADP; rate law Michaelis-Menten; recombinant; pH 8.2, 30 °C; concentration(ATP) 0.00035 M, concentration(D-Fructose 6-phosphate) 5e-05 to 0.001 M, Km(D-Fructose 6-phosphate) 3.3e-05 ± 5e-06 M, kcat 112 ± 7 s^-1
Homo sapiens: 6-phosphofructokinase (EC 2.7.1.11), PFKM (P08237). Source: Distinct functional roles of the two terminal halves of eukaryotic phosphofructokinase (PMID 22530721).
  ATP + D-Fructose 6-phosphate => D-Fructose 1,6-bisphosphate + ADP; tissue muscle; concentration(D-Fructose 6-phosphate) 0.0014 M, Km(ATP) 6.4e-05 M, kcat 356 s^-1
  ATP + D-Fructose 6-phosphate => ADP + D-Fructose 1,6-bisphosphate; tissue muscle; Ki(ATP) 0.0019 M, concentration(D-Fructose 6-phosphate) 0.0014 M
  D-Fructose 6-phosphate + ATP => ADP + D-Fructose 1,6-bisphosphate; tissue muscle; S_half(D-Fructose 6-phosphate) 0.0014 M, kcat 356 s^-1, concentration(ATP) 0.005 M, Hill coefficient(D-Fructose 6-phosphate) 2.6
  D-Fructose 6-phosphate + ATP => D-Fructose 1,6-bisphosphate + ADP; tissue muscle; activated by Fructose 2,6-bisphosphate; concentration(ATP) 0.005 M, concentration(D-Fructose 6-phosphate) 0.0014 M, Activation constant(Fructose 2,6-bisphosphate) 5e-07 M
Homo sapiens: 6-phosphofructokinase (EC 2.7.1.11), PFKM (P08237). Source: Analysis of the phosphofructokinase subunits and isoenzymes in human tissues (PMID 2970843).
  D-Fructose 6-phosphate + ATP => D-Fructose 1,6-bisphosphate + ADP; tissue skeletal muscle; pH 7.4, 37 °C; concentration(ATP) 0.001 M, Km(D-Fructose 6-phosphate) 0.002 M
  D-Fructose 6-phosphate + ATP => ADP + D-Fructose 1,6-bisphosphate; tissue skeletal muscle; activated by D-Fructose 2,6-bisphosphate; pH 7.4, 37 °C; Km(D-Fructose 6-phosphate) 7e-05 M, concentration(ATP) 0.001 M, concentration(D-Fructose 2,6-bisphosphate) 1e-06 M
Homo sapiens: 6-phosphofructokinase (EC 2.7.1.11), PFKM (P08237). Source: Physical and kinetic properties of human phosphofructokinase from skeletal muscle and erythrocytes (PMID 4241008).
  ATP + D-Fructose 6-phosphate => D-Fructose 1,6-bisphosphate + ADP; tissue skeletal muscle; pH 8, 25 °C; Km(ATP) 0.00015 M, concentration(D-Fructose 6-phosphate) 2.2e-05 to 0.00043 M, concentration(ATP) 2.5e-05 to 0.0005 M
  D-Fructose 6-phosphate + ATP => ADP + D-Fructose 1,6-bisphosphate; tissue skeletal muscle; pH 8, 25 °C; concentration(D-Fructose 6-phosphate) 2.2e-05 to 0.00043 M, concentration(ATP) 2.5e-05 to 0.0005 M, Km(D-Fructose 6-phosphate) 8.3e-05 M
Homo sapiens: 6-phosphofructokinase (EC 2.7.1.11), PFKM (P08237). Source: Isozymes of human phosphofructokinase: identification and subunit structural characterization of a new system (PMID 6444721).
  D-Fructose 6-phosphate + ATP => ADP + D-Fructose 1,6-bisphosphate; tissue muscle; S_half(D-Fructose 6-phosphate) 0.00089 M, concentration(ATP) 0.0001 M, concentration(D-Fructose 6-phosphate) 2.5e-05 to 0.0016 M
Homo sapiens: 6-phosphofructokinase (EC 2.7.1.11), PFKM (P08237). Source: Kinetic properties of human F4 phosphofructokinase: a poor regulatory enzyme (PMID 6445282).
  D-Fructose 6-phosphate + ATP => D-Fructose 1,6-bisphosphate + ADP; tissue muscle; cofactor Mg2+; rate law Hill Cooperativity; pH 7, 30 °C; concentration(D-Fructose 6-phosphate) 2.5e-05 to 0.004 M, Hill coefficient(D-Fructose 6-phosphate) 3, concentration(ATP) 0.00025 M, S_half(D-Fructose 6-phosphate) 0.0012 M, concentration(Mg2+) 0.00075 M
  D-Fructose 6-phosphate + ATP => D-Fructose 1,6-bisphosphate + ADP; tissue muscle; cofactor Mg2+; rate law Hill Cooperativity; pH 7, 30 °C; concentration(Mg2+) 0.0015 M, concentration(ATP) 0.0005 M, concentration(D-Fructose 6-phosphate) 2.5e-05 to 0.004 M, S_half(D-Fructose 6-phosphate) 0.0018 M, Hill coefficient(D-Fructose 6-phosphate) 3.6
  D-Fructose 6-phosphate + ATP => D-Fructose 1,6-bisphosphate + ADP; tissue muscle; cofactor Mg2+; rate law Hill Cooperativity; pH 7, 30 °C; concentration(D-Fructose 6-phosphate) 2.5e-05 to 0.004 M, Hill coefficient(D-Fructose 6-phosphate) 3.9, concentration(ATP) 0.001 M, concentration(Mg2+) 0.003 M, S_half(D-Fructose 6-phosphate) 0.0013 M
  D-Fructose 6-phosphate + ATP => ADP + D-Fructose 1,6-bisphosphate; tissue muscle; cofactor Mg2+; rate law Hill Cooperativity; pH 7, 30 °C; concentration(D-Fructose 6-phosphate) 2.5e-05 to 0.004 M, Hill coefficient(D-Fructose 6-phosphate) 3.5, S_half(D-Fructose 6-phosphate) 0.002 M, concentration(ATP) 0.002 M, concentration(Mg2+) 0.006 M
Homo sapiens: 6-phosphofructokinase (EC 2.7.1.11), PFKM (P08237). Source: Isozyme analysis of human normal polymorphonuclear leukocyte phosphofructokinase (PMID 7488210).
  D-Fructose 6-phosphate + ATP => ADP + D-Fructose 1,6-bisphosphate; tissue polymorphonuclear leukocyte; rate law Hill Cooperativity; pH 7.1, 25 °C; Vmax 2.833e-08 mol s^-1 g^-1, concentration(D-Fructose 6-phosphate) 5e-05 to 0.002 M, concentration(ATP) 0.0002 M, S_half(D-Fructose 6-phosphate) 4.7e-05 M, Hill coefficient(D-Fructose 6-phosphate) 0.77
  D-Fructose 6-phosphate + ATP => D-Fructose 1,6-bisphosphate + ADP; tissue polymorphonuclear leukocyte; rate law Hill Cooperativity; pH 7.1, 25 °C; Vmax 3.167e-08 mol s^-1 g^-1, concentration(ATP) 0.002 M, Hill coefficient(D-Fructose 6-phosphate) 0.9, concentration(D-Fructose 6-phosphate) 5e-05 to 0.002 M, S_half(D-Fructose 6-phosphate) 8.9e-05 M
  D-Fructose 6-phosphate + ATP => ADP + D-Fructose 1,6-bisphosphate; tissue polymorphonuclear leukocyte; rate law Hill Cooperativity; pH 7.1, 25 °C; Vmax 4e-08 mol s^-1 g^-1, concentration(ATP) 5e-06 to 0.002 M, concentration(D-Fructose 6-phosphate) 0.0002 M, S_half(ATP) 9e-05 M, Hill coefficient(ATP) 0.3
  D-Fructose 6-phosphate + ATP => ADP + D-Fructose 1,6-bisphosphate; tissue polymorphonuclear leukocyte; rate law Hill Cooperativity; pH 7.1, 25 °C; concentration(D-Fructose 6-phosphate) 0.002 M, Hill coefficient(ATP) 0.2, concentration(ATP) 5e-06 to 0.002 M, Vmax 4e-08 mol s^-1 g^-1, S_half(ATP) 3e-06 M
Homo sapiens: 6-phosphofructokinase (EC 2.7.1.11), PFKM (P08237), PFKL (P17858). Source: Physical and kinetic properties of human phosphofructokinase from skeletal muscle and erythrocytes (PMID 4241008).
  ATP + D-Fructose 6-phosphate => ADP + D-Fructose 1,6-bisphosphate; tissue erythrocyte; pH 8, 25 °C; concentration(ATP) 2.5e-05 to 0.0001 M, concentration(D-Fructose 6-phosphate) 2.4e-05 to 0.00043 M, Km(ATP) 0.00012 M
  ATP + D-Fructose 6-phosphate => ADP + D-Fructose 1,6-bisphosphate; tissue erythrocyte; pH 8, 25 °C; concentration(D-Fructose 6-phosphate) 2.4e-05 to 0.00043 M, Km(D-Fructose 6-phosphate) 4.5e-05 M, concentration(ATP) 2.5e-05 to 0.0001 M
Homo sapiens: 6-phosphofructokinase (EC 2.7.1.11), PFKM (P08237), PFKL (P17858), PFKL (P17858). Source: Kinetic studies on the inhibition of glycolytic kinases of human erythrocytes by 2,3-Diphosphoglyceric acid (PMID 4258865).
  D-Fructose 6-phosphate + ATP => ADP + D-Fructose 1,6-bisphosphate; tissue erythrocyte; inhibited by 2,3-Bisphosphoglycerate; cofactor Mg2+; rate law Mixed inhibition; pH 8, 23 °C; concentration(2,3-Bisphosphoglycerate) 0.005 to 0.02 M, concentration(D-Fructose 6-phosphate) 6e-05 M, Km(Mg2+) 2.5e-05 M, concentration(ATP) 1.5e-05 to 0.015 M, Km(ATP) 6.7e-06 M, concentration(Mg2+) 3e-05 to 6e-05 M
  ATP + D-Fructose 6-phosphate => D-Fructose 1,6-bisphosphate + ADP; tissue erythrocyte; inhibited by 2,3-Bisphosphoglycerate; cofactor Mg2+; rate law Mixed inhibition; pH 8, 23 °C; concentration(D-Fructose 6-phosphate) 6e-05 M, concentration(ATP) 1.5e-05 to 0.015 M, concentration(2,3-Bisphosphoglycerate) 0.005 to 0.02 M, Km(ATP) 1e-05 M, concentration(Mg2+) 0.0003 M
  D-Fructose 6-phosphate + ATP => ADP + D-Fructose 1,6-bisphosphate; tissue erythrocyte; inhibited by 2,3-Bisphosphoglycerate; cofactor Mg2+; rate law Noncompetitive inhibition; pH 8, 23 °C; concentration(2,3-Bisphosphoglycerate) 0.005 to 0.02 M, concentration(D-Fructose 6-phosphate) 2e-05 to 0.0004 M, concentration(ATP) 9e-05 M, concentration(Mg2+) 0.0003 M, Km(D-Fructose 6-phosphate) 0.0005 M
Homo sapiens: 6-phosphofructokinase (EC 2.7.1.11), PFKM (P08237), PFKL (P17858), PFKL (P17858). Source: Isozymes of human phosphofructokinase: identification and subunit structural characterization of a new system (PMID 6444721).
  ATP + D-Fructose 6-phosphate => ADP + D-Fructose 1,6-bisphosphate; tissue erythrocyte; S_half(D-Fructose 6-phosphate) 0.00046 M, concentration(ATP) 0.0001 M, concentration(D-Fructose 6-phosphate) 2.5e-05 to 0.0016 M
Homo sapiens: 6-phosphofructokinase (EC 2.7.1.11), PFKL (P17858). Source: Isozymes of human phosphofructokinase: identification and subunit structural characterization of a new system (PMID 6444721).
  ATP + D-Fructose 6-phosphate => ADP + D-Fructose 1,6-bisphosphate; tissue liver; concentration(ATP) 0.0001 M, S_half(D-Fructose 6-phosphate) 0.00024 M, concentration(D-Fructose 6-phosphate) 2.5e-05 to 0.0016 M
Homo sapiens: 6-phosphofructokinase (EC 2.7.1.11), PFKL (P17858). Source: Kinetic properties of human F4 phosphofructokinase: a poor regulatory enzyme (PMID 6445282).
  ATP + D-Fructose 6-phosphate => D-Fructose 1,6-bisphosphate + ADP; tissue erythrocyte; cofactor Mg2+; rate law Hill Cooperativity; pH 7, 30 °C; concentration(ATP) 0.00025 M, S_half(D-Fructose 6-phosphate) 0.0009 M, Hill coefficient(D-Fructose 6-phosphate) 1.4, concentration(D-Fructose 6-phosphate) 2.5e-05 to 0.004 M, concentration(Mg2+) 0.00075 M
  ATP + D-Fructose 6-phosphate => D-Fructose 1,6-bisphosphate + ADP; tissue erythrocyte; cofactor Mg2+; rate law Hill Cooperativity; pH 7, 30 °C; concentration(ATP) 0.0005 M, concentration(Mg2+) 0.0015 M, concentration(D-Fructose 6-phosphate) 2.5e-05 to 0.004 M, S_half(D-Fructose 6-phosphate) 0.0014 M, Hill coefficient(D-Fructose 6-phosphate) 2
  D-Fructose 6-phosphate + ATP => D-Fructose 1,6-bisphosphate + ADP; tissue erythrocyte; cofactor Mg2+; rate law Hill Cooperativity; pH 7, 30 °C; S_half(D-Fructose 6-phosphate) 0.0015 M, concentration(ATP) 0.001 M, concentration(Mg2+) 0.003 M, Hill coefficient(D-Fructose 6-phosphate) 2.7, concentration(D-Fructose 6-phosphate) 2.5e-05 to 0.004 M
  ATP + D-Fructose 6-phosphate => ADP + D-Fructose 1,6-bisphosphate; tissue erythrocyte; cofactor Mg2+; rate law Hill Cooperativity; pH 7, 30 °C; concentration(ATP) 0.002 M, concentration(D-Fructose 6-phosphate) 2.5e-05 to 0.004 M, S_half(D-Fructose 6-phosphate) 0.0023 M, Hill coefficient(D-Fructose 6-phosphate) 3.4, concentration(Mg2+) 0.006 M
Homo sapiens: 6-phosphofructokinase (EC 2.7.1.11), PFKL (P17858). Source: Isozyme analysis of human normal polymorphonuclear leukocyte phosphofructokinase (PMID 7488210).
  ATP + D-Fructose 6-phosphate => ADP + D-Fructose 1,6-bisphosphate; tissue polymorphonuclear leukocyte; rate law Hill Cooperativity; pH 7.1, 25 °C; Hill coefficient(D-Fructose 6-phosphate) 2.4, S_half(D-Fructose 6-phosphate) 7e-05 M, concentration(ATP) 0.0002 M, concentration(D-Fructose 6-phosphate) 5e-05 to 0.002 M, Vmax 2.033e-07 mol s^-1 g^-1
  D-Fructose 6-phosphate + ATP => D-Fructose 1,6-bisphosphate + ADP; tissue polymorphonuclear leukocyte; rate law Hill Cooperativity; pH 7.1, 25 °C; Hill coefficient(D-Fructose 6-phosphate) 0.7, concentration(D-Fructose 6-phosphate) 5e-05 to 0.002 M, Vmax 1e-07 mol s^-1 g^-1, S_half(D-Fructose 6-phosphate) 0.0019 M, concentration(ATP) 0.002 M
  D-Fructose 6-phosphate + ATP => D-Fructose 1,6-bisphosphate + ADP; tissue polymorphonuclear leukocyte; rate law Hill Cooperativity; pH 7.1, 25 °C; concentration(ATP) 5e-06 to 0.002 M, Hill coefficient(ATP) 0.5, Vmax 2.667e-08 mol s^-1 g^-1, concentration(D-Fructose 6-phosphate) 0.0002 M, S_half(ATP) 6e-05 M
  D-Fructose 6-phosphate + ATP => ADP + D-Fructose 1,6-bisphosphate; tissue polymorphonuclear leukocyte; rate law Hill Cooperativity; pH 7.1, 25 °C; concentration(D-Fructose 6-phosphate) 0.002 M, concentration(ATP) 5e-06 to 0.002 M, S_half(ATP) 8e-05 M, Hill coefficient(ATP) 0.6, Vmax 5.167e-08 mol s^-1 g^-1
Homo sapiens: 6-phosphofructokinase (EC 2.7.1.11), PFKL (P17858), PFKP (Q01813), PFKM (P08237), PFKM (P08237). Source: Analysis of the phosphofructokinase subunits and isoenzymes in human tissues (PMID 2970843).
  D-Fructose 6-phosphate + ATP => ADP + D-Fructose 1,6-bisphosphate; tissue placenta; activated by D-Fructose 2,6-bisphosphate; pH 7.4, 37 °C; concentration(ATP) 0.001 M, Km(D-Fructose 6-phosphate) 7e-05 M, concentration(D-Fructose 2,6-bisphosphate) 1e-06 M
  D-Fructose 6-phosphate + ATP => ADP + D-Fructose 1,6-bisphosphate; tissue fibroblast; activated by D-Fructose 2,6-bisphosphate; pH 7.4, 37 °C; Km(D-Fructose 6-phosphate) 0.00055 M, concentration(D-Fructose 2,6-bisphosphate) 1e-06 M, concentration(ATP) 0.001 M
Homo sapiens: 6-phosphofructokinase (EC 2.7.1.11), PFKL (P17858), PFKP (Q01813), PFKM (P08237), PFKL (P17858). Source: Analysis of the phosphofructokinase subunits and isoenzymes in human tissues (PMID 2970843).
  D-Fructose 6-phosphate + ATP => D-Fructose 1,6-bisphosphate + ADP; tissue platelet; pH 7.4, 37 °C; Km(D-Fructose 6-phosphate) 0.0035 M, concentration(ATP) 0.001 M
  ATP + D-Fructose 6-phosphate => ADP + D-Fructose 1,6-bisphosphate; tissue fibroblast; pH 7.4, 37 °C; Km(D-Fructose 6-phosphate) 0.004 M, concentration(ATP) 0.001 M
Homo sapiens: 6-phosphofructokinase (EC 2.7.1.11), PFKL (P17858), PFKP (Q01813), PFKM (P08237), PFKP (Q01813). Source: Analysis of the phosphofructokinase subunits and isoenzymes in human tissues (PMID 2970843).
  ATP + D-Fructose 6-phosphate => D-Fructose 1,6-bisphosphate + ADP; tissue placenta; pH 7.4, 37 °C; concentration(ATP) 0.001 M, Km(D-Fructose 6-phosphate) 0.005 M
  ATP + D-Fructose 6-phosphate => ADP + D-Fructose 1,6-bisphosphate; tissue platelet; activated by D-Fructose 2,6-bisphosphate; pH 7.4, 37 °C; concentration(ATP) 0.001 M, concentration(D-Fructose 2,6-bisphosphate) 1e-06 M, Km(D-Fructose 6-phosphate) 0.00035 M
Homo sapiens: 6-phosphofructokinase (EC 2.7.1.11), PFKP (Q01813). Source: Human platelet 6-phosphofructokinase. Relation between inhibition by Mg-ATP2-and cooperativity towards fructose 6-phosphate and investigations on the formation of a ternary complex (PMID 125610).
  ATP + D-Fructose 6-phosphate => ADP + D-Fructose 1,6-bisphosphate; tissue platelet; cofactor Mg2+; rate law Ternary Complex Mechanism; pH 8, 25 °C; concentration(D-Fructose 6-phosphate) 0 to 0.004 M, Km(D-Fructose 6-phosphate) 0.00058 M, concentration(Mg2+) 0.00012 M, Hill coefficient(D-Fructose 6-phosphate) 3, concentration(ATP) 4e-05 M
  ATP + D-Fructose 6-phosphate => D-Fructose 1,6-bisphosphate + ADP; tissue platelet; cofactor Mg2+; rate law Ternary Complex Mechanism; pH 8, 25 °C; concentration(ATP) 8e-05 M, Km(D-Fructose 6-phosphate) 0.00081 M, concentration(Mg2+) 0.00024 M, Hill coefficient(D-Fructose 6-phosphate) 3, concentration(D-Fructose 6-phosphate) 0 to 0.004 M
  D-Fructose 6-phosphate + ATP => ADP + D-Fructose 1,6-bisphosphate; tissue platelet; cofactor Mg2+; rate law Ternary Complex Mechanism; pH 8, 25 °C; concentration(Mg2+) 0.00054 M, Hill coefficient(D-Fructose 6-phosphate) 3, concentration(D-Fructose 6-phosphate) 0 to 0.004 M, concentration(ATP) 0.00018 M, Km(D-Fructose 6-phosphate) 0.001 M
  ATP + D-Fructose 6-phosphate => ADP + D-Fructose 1,6-bisphosphate; tissue platelet; cofactor Mg2+; rate law Ternary Complex Mechanism; pH 8, 25 °C; concentration(D-Fructose 6-phosphate) 0 to 0.004 M, Hill coefficient(D-Fructose 6-phosphate) 3, Km(D-Fructose 6-phosphate) 0.00141 M, concentration(ATP) 0.00048 M, concentration(Mg2+) 0.00144 M
  D-Fructose 6-phosphate + ATP => ADP + D-Fructose 1,6-bisphosphate; tissue platelet; cofactor Mg2+; rate law Ternary Complex Mechanism; pH 8, 25 °C; Km(D-Fructose 6-phosphate) 0.00182 M, concentration(Mg2+) 0.00294 M, concentration(D-Fructose 6-phosphate) 0 to 0.004 M, concentration(ATP) 0.00098 M, Hill coefficient(D-Fructose 6-phosphate) 3
  ATP + D-Fructose 6-phosphate => ADP + D-Fructose 1,6-bisphosphate; tissue platelet; cofactor Mg2+; rate law Ternary Complex Mechanism; pH 8, 25 °C; concentration(D-Fructose 6-phosphate) 0 to 0.004 M, concentration(ATP) 0.00198 M, Hill coefficient(D-Fructose 6-phosphate) 3, Km(D-Fructose 6-phosphate) 0.00251 M, concentration(Mg2+) 0.00594 M

Reaction: ATP + D-Fructose 6-phosphate <-> ADP + D-Fructose 1,6-bisphosphate (SABIO-RK)